# Carbamoyl-phosphate synthase small chain (gene CARA, UniProt P63732, HMDBP12504); also called Carbamoyl-phosphate synthetase glutamine chain

Organism: Streptococcus agalactiae 2603V/R
EC: 6.3.5.5
Domains: CPSase_sm_chain (PF00988), GATase (PF00117)

## Associated metabolites
Carbamoyl

## Pathways
Alanine, aspartate and glutamate metabolism (map00250); Biosynthesis of cofactors (map01240); L-arginine biosynthesis; Pyrimidine metabolism (map00240); UMP biosynthesis via de novo pathway

## Gene Ontology
Biological process: glutamine metabolic process; arginine biosynthetic process; 'de novo' pyrimidine nucleobase biosynthetic process; 'de novo' UMP biosynthetic process
Molecular function: ATP binding; carbamoyl-phosphate synthase (glutamine-hydrolyzing) activity

## References
PMID 12200547